L-threonine biosynthesis in Cupriavidus metallidurans (strain ATCC 43123 / DSM 2839 / NBRC 102507 / CH34) (Ralstonia metallidurans)

Class: Amino-acid biosynthesis

Sub-pathway: L-threonine from L-aspartate
Step 4 of 5: Homoserine kinase, gene thrB (Rmet_2627), UniProt Q1LK22, EC 2.7.1.39
  L-homoserine + ATP = O-phospho-L-homoserine + ADP + H(+) [RHEA:13985]
  Evidence for the pathway: by sequence model
